Disease: Ectodermal dysplasia and immunodeficiency
KEGG disease H00095
Category: Immune system disease

Ectodermal dysplasia (ED) refers to a group of inherited disorders involving absence or dysplasia of the ectodermal appendages. Clinically, it is characterized by absence, abnormality, or deficient function of ectodermal derivatives, including skin, teeth, hair, eccrine glands, or nails. In the hypohidrotic/ anhidrotic form of ED (HED/EDA) the patient has no sweat glands, sparse scalp hair and rare conical teeth. Patients with EDA and immunodeficiency (EDA-ID) present some or all of these features, together with severe infectious diseases. EDA-ID principally affects boys, suggesting X-linked recessive inheritance (XL-EDA-ID). This was confirmed in 2000 and beyond with the identification of disease-causing hypomorphic mutations in NEMO, which is located on the X chromosome and encodes IKK-gamma. A novel autosomal dominant of EDA-ID, recently identified in one child, was found to be caused by a hypermorphic mutation of the gene encoding I{kappa}B{alpha}. Similar to XL-EDA-ID patients, from the age of two months he suffered from multiple and severe infections with several Gram-positive and Gram-negative bacteria, leading to chronic bronchopneumonitis and gastroenteritis, with failure to thrive.

[Genes]
  (EDAID1) IKBKG (inhibitor of nuclear factor kappa B kinase regulatory subunit gamma)
  (EDAID2) NFKBIA (NFKB inhibitor alpha)

[Pathways]
  Apoptosis (hsa04210)
  Adipocytokine signaling pathway (hsa04920)

[Subgroups]
  Ectodermal dysplasia and immunodeficiency 1
  NF-kappa-B essential modulator (NEMO) defect
  Inhibitor of kappa-B (I-kappa-B) defect

[Classification]
  Human diseases in ICD-11 classification > 20 Developmental anomalies > Multiple developmental anomalies or syndromes > LD27  Syndromes with skin or mucosal anomalies as a major feature

[Cross-references]
  ICD-11: LD27.0Y
  MeSH: C567411 C536181
  OMIM: 612132 300291

[References]
  Kumar A et al. Current perspectives on primary immunodeficiency diseases. Clin Dev Immunol 13:223-59 (2006) doi:10.1080/17402520600800705
  Morra M et al. Genetic diagnosis of primary immune deficiencies. Immunol Allergy Clin North Am 28:387-412, x (2008) doi:10.1016/j.iac.2008.01.004
  Geha RS et al. Primary immunodeficiency diseases: an update from the International Union of Immunological Societies Primary Immunodeficiency Diseases Classification Committee. J Allergy Clin Immunol 120:776-94 (2007) doi:10.1016/j.jaci.2007.08.053
  Zonana J et al. A novel X-linked disorder of immune deficiency and hypohidrotic ectodermal dysplasia is allelic to incontinentia pigmenti and due to mutations in IKK-gamma  (NEMO). Am J Hum Genet 67:1555-62 (2000) PMID:11047757 [EDAID1]
  Courtois G et al. A hypermorphic IkappaBalpha mutation is associated with autosomal dominant anhidrotic ectodermal dysplasia and T cell immunodeficiency. J Clin Invest 112:1108-15 (2003) PMID:14523047 [EDAID2]
